# Anaphase-promoting complex, FRZ1 variant
Organism: Homo sapiens
Complex Portal accession: CPX-6088
Also called: Anaphase-Promoting Complex; Anaphase Promoting Complex/Cyclosome; APC/C; APC; Cyclosome; APC-FRZ1 complex; APC-CDH1 complex

APC, a key regulator of cell cycle progression, is a conserved cullin-RING E3 ubiqutin ligase which facilitates multiubiqutination of cell cycle proteins, including cyclins, so marking them for proteasomal destruction. Generally believed that APC acts as a scaffold that brings E2 enzymes and substrates into close proximity. APC activity is required for metaphase-anaphase transition, mitotic exit, G1 phase and DNA replication. Targets securin for destruction, which is necessary for chromosome segregation. APC seems to have similar function in meiosis. Co-activators, CDC20 (Q12834) and FRZ1/CDH1 (Q9UM11), associate with APC core complex (CPX-1860) at specific stages of cell cycle, and are thought to be involved in substrate specificity. APC-CDC20 (CPX-6087) is active in presence of high cyclin-cdk activity in M phase but after metaphase when cyclin-cdk activity decreases, FRZ1 is dephosphorylated, CDC20 is degraded and APC-FRZ1 activated.

Gene Ontology: anaphase-promoting complex-dependent catabolic process (GO:0031145); anaphase-promoting complex (GO:0005680); regulation of mitotic cell cycle (GO:0007346); regulation of meiotic cell cycle (GO:0051445)

Components:
1. the complex Anaphase-promoting core complex (CPX-1860)
2. FZR1 (Fizzy-related protein homolog, UniProt Q9UM11)

All protein subunits: ANAPC1, ANAPC10, ANAPC11, ANAPC13, ANAPC15, ANAPC16, ANAPC2, ANAPC4, ANAPC5, ANAPC7, CDC16, CDC23, CDC26, CDC27, FZR1
EC: 6.3.2.19
PDB structures: 5g05
EMDB maps: EMD-3388
Evidence: biological system reconstruction evidence based on inference from background scientific knowledge used in manual assertion (ECO:0005547)
References: PMID 16896351, PMID 9695848, PMID 15678131, PMID 16364912